GntR regulon
Haemophilus parasuis SH0165, RegPrecise 3

Biological process: Gluconate utilization
Effector: Gluconate
Regulator family: LacI
Regulator locus tag: HAPS_1789
Regulog: GntR - Pasteurellales
Regulator type: Transcription factor
Regulation mode: repressor
Size: 2 genes in 2 operons
Method: comparative genomics reconstruction; positions are relative to the first gene's start codon

Regulated operons:
Operon gntK
  Sites: AATTGTTACTGGTAACATAT at -179 (score 6.3); TTCAGTTATCGGTAACATTT at -40 (score 5.6)
  gntK (HAPS_1788): Thermoresistant gluconokinase (EC 2.7.1.12)
Operon gntU
  Sites: AAATGTTACCGATAACTGAA at -177 (score 5.6); ATATGTTACCAGTAACAATT at -38 (score 6.3)
  gntU (HAPS_1787): Low-affinity gluconate transporter
